get3 (ZFIN:ZDB-GENE-040625-120)
GO-CAM causal activity model. Organism: Danio rerio.

Annotated activities:
- get3 acts causally upstream of or within synapse assembly [PMID 27273592]